EC 2.7.1.B23: lipopolysaccharide core heptose(I) kinase (BRENDA)

Protein:
- waaP (P25741); Escherichia coli [Yethon 2001]

Natural substrates and products:
- ATP + alpha-L-glycero-D-manno-heptosyl-(1->3)-alpha-L-glycero-D-manno-heptosyl-(1->5)-[(3-deoxy-alpha-D-manno-oct-2-ulopyranosylonate)-(2->4)]-(3-deoxy-alpha-D-manno-oct-2-ulopyranosylonate)-(2->6)-2-deoxy-3-O-[(3R)-3-(tetradecanoyloxy)tetradecanoyl]-2-[[(3R)-3-(dodecanoyloxy)tetradecanoyl]amino]-4-O-phospho-beta-D-glucopyranosyl-(1->6)-2-deoxy-3-O-[(3R)-3-hydroxytetradecanoyl]-2-[[(3R)-3-hydroxytetradecanoyl]amino]-1-O-phosphono-alpha-D-glucopyranose -> ADP + alpha-L-glycero-D-manno-heptosyl-(1->3)-((4-O-phospho)-alpha-L-glycero-D-manno-heptosyl-(1->5))-[(3-deoxy-alpha-D-manno-oct-2-ulopyranosylonate)-(2->4)]-(3-deoxy-alpha-D-manno-oct-2-ulopyranosylonate)-(2->6)-2-deoxy-3-O-[(3R)-3-(tetradecanoyloxy)tetradecanoyl]-2-[[(3R)-3-(dodecanoyloxy)tetradecanoyl]amino]-4-O-phospho-beta-D-glucopyranosyl-(1->6)-2-deoxy-3-O-[(3R)-3-hydroxytetradecanoyl]-2-[[(3R)-3-hydroxytetradecanoyl]amino]-1-O-phosphono-alpha-D-glucopyranose (i.e. alpha-Kdo-(2->4)-[alpha-Hep-(1->3)-alpha-Hep-(1->5)]-alpha-Kdo-(2->6)-lipid A); Escherichia coli [Yethon 2001]

Metals and ions:
- Mg2+ (required); Escherichia coli [Yethon 2001]

KM:
- 0.076 mM for alpha-L-glycero-D-manno-heptosyl-(1->3)-alpha-L-glycero-D-manno-heptosyl-(1->5)-[(3-deoxy-alpha-D-manno-oct-2-ulopyranosylonate)-(2->4)]-(3-deoxy-alpha-D-manno-oct-2-ulopyranosylonate)-(2->6)-2-deoxy-3-O-[(3R)-3-(tetradecanoyloxy)tetradecanoyl]-2-[[(3R)-3-(dodecanoyloxy)tetradecanoyl]amino]-4-O-phospho-beta-D-glucopyranosyl-(1->6)-2-deoxy-3-O-[(3R)-3-hydroxytetradecanoyl]-2-[[(3R)-3-hydroxytetradecanoyl]amino]-1-O-phosphono-alpha-D-glucopyranose (50 mM Tris, pH 8.5, 17.5 mM MgCl2, 0.5% Triton, 0.5 mM dithiothreitol, 35°C); Escherichia coli [Yethon 2001]
- 0.13 mM for ATP (50 mM Tris, pH 8.5, 17.5 mM MgCl2, 0.5% Triton, 0.5 mM dithiothreitol, 35°C); Escherichia coli [Yethon 2001]

Specific activity:
- 0.0086 µmol/min/mg (50 mM Tris, pH 8.5, 17.5 mM MgCl2, 0.5% Triton, 0.5 mM dithiothreitol, 35°C); Escherichia coli [Yethon 2001]

Molecular weight:
- 30872 Da (calculated from amino acid sequence); Escherichia coli [Yethon 2001]

pH optimum:
- 8-9; Escherichia coli [Yethon 2001]

Names used:
- RfaP; Escherichia coli [Yethon 2001]
- WaaP; Escherichia coli [Yethon 2001]

References:
[Yethon 2001] Yethon, J.A.; Whitfield, C. Purification and characterization of WaaP from Escherichia coli, a lipopolysaccharide kinase essential for outer membrane stability (2001), J. Biol. Chem., 276, 5498-5504 .